Ppt1, palmitoyl-protein thioesterase 1 (Rattus norvegicus)

Lipid-related gene in the LIPID MAPS Proteome Database (LMP012589). Gene ID 29411. UniProt P45479.

Synonyms: Ppt;
Map Location: 5q36
EC Number: 3.1.2.22
Summary: deficiency causes drastic neurodegeneration; may protect neurons from excitotoxicity; may mediate synaptic plasticity [RGD, Feb 2006]
Catalytic Activity: Palmitoyl-[protein] + H(2)O = palmitate + [protein].
Function: Removes thioester-linked fatty acyl groups such as palmitate from modified cysteine residues in proteins or peptides during lysosomal degradation. Prefers acyl chain lengths of 14 to 18 carbons.
Similarity: Belongs to the palmitoyl-protein thioesterase family
Subcellular Location: Lysosome.
Tissue Specificity: Highest amounts in brain, testis, lung, and spleen. Lowest amounts in liver and skeletal muscle.
KEGG pathways: Fatty acid elongation; Fatty acid metabolism; Lysosome; Metabolic pathways
GO function: palmitoyl-CoA hydrolase activity (ISS); palmitoyl-(protein) hydrolase activity (ISS)
GO process: adult locomotory behavior (IEA); apoptotic DNA fragmentation (IEA); associative learning (IEA); brain development (ISS); cellular protein catabolic process (IEA); cofactor metabolic process (ISS); cofactor transport (ISS); grooming behavior (IEA); lipid catabolic process (ISS); lysosomal lumen acidification (ISS); membrane raft organization (ISS); negative regulation of apoptotic process (ISS); negative regulation of cell growth (ISS); negative regulation of neuron apoptotic process (ISS); nervous system development (ISS); neurotransmitter secretion (IEA); pinocytosis (IEA); positive regulation of pinocytosis (ISS); positive regulation of receptor-mediated endocytosis (ISS); protein depalmitoylation (ISS); protein transport (ISS); receptor-mediated endocytosis (IBA); regulation of phospholipase A2 activity (IEA); regulation of synaptic plasticity (TAS); synaptic transmission (IBA); visual perception (IEA)
GO component: axon (ISS); cytosol (ISS); dendrite (IEA); extracellular region (ISS); extracellular space (IEA); extracellular vesicular exosome (IEA); Golgi apparatus (ISS); lysosome (ISS); membrane raft (ISS); neuronal cell body (IDA); neuron projection (IDA); nucleus (ISS); synapse (IDA); synaptic vesicle (ISS)
Domains: Alpha/Beta hydrolase fold; Palmitoyl protein thioesterase